# hrcA regulon

Organism: Bacillus subtilis 168
Source: SubtiWiki

transcriptional repressor

Repressed targets (9):
Operon hrcA-grpE-dnaK-dnaJ-yqeT-yqeU-yqeV
  - hrcA (BSU_25490), transcriptional repressor
  - grpE (BSU_25480), heat-shock protein
  - dnaK (BSU_25470), class I heat-shock protein (molecular chaperone)
  - dnaJ (BSU_25460), heat-shock protein (activation of DnaK)
  - yqeT (BSU_25450), unknown
  - yqeU (BSU_25440), ribosomal RNA small subunit methyltransferase E
  - yqeV (BSU_25430), tRNA methylthiotransferase
Operon groES-groEL
  - groES (BSU_06020), chaperonin
  - groEL (BSU_06030), chaperonin, co-repressor for HrcA

Regulator gene: transcriptional regulator of heat-shock genes
Function: regulation of chaperone gene expression
Locus: BSU_25490
References: PMID 27518094, 37251512
